Regulon: BirA regulon
Species: Chlorobium ferrooxidans DSM 13031
Database: RegPrecise 3
Biological process: Biotin biosynthesis
Effector: Biotin
Regulator family: BirA
Regulator locus tag: CferDRAFT_1619
Regulog: BirA - Chlorobiales
Regulator type: Transcription factor
Regulation mode: repressor
Size: 8 genes in 1 operons
Method: comparative genomics reconstruction; positions are relative to the first gene's start codon

Regulated operons:
- birA-bioB-bioF-bioG-bioC-bioD-bioA-lcfA. Site: TTGTCAAC-(16)-GTTCACAT at -89 (score 8.4). Genes: birA (CferDRAFT_1619): Biotin-protein ligase (EC 6.3.4.15) / Biotin operon repressor; bioB (CferDRAFT_1618): Biotin synthase (EC 2.8.1.6); bioF (CferDRAFT_1617): 8-amino-7-oxononanoate synthase (EC 2.3.1.47); bioG (CferDRAFT_1616): Biotin synthesis protein bioG; bioC (CferDRAFT_1615): Biotin synthesis protein bioC; bioD (CferDRAFT_1614): Dethiobiotin synthetase (EC 6.3.3.3); bioA (CferDRAFT_1613): Adenosylmethionine-8-amino-7-oxononanoate aminotransferase (EC 2.6.1.62); lcfA (CferDRAFT_1612): Long-chain-fatty-acid--CoA ligase (EC 6.2.1.3).
